Heme O biosynthesis in Acinetobacter baumannii (strain AB0057)

Class: Porphyrin-containing compound metabolism

Sub-pathway: heme O from protoheme
Step 1 of 1: Protoheme IX farnesyltransferase, gene cyoE (AB57_2508), UniProt B7IBC0, EC 2.5.1.141
  heme b + (2E,6E)-farnesyl diphosphate + H2O = Fe(II)-heme o + diphosphate [RHEA:28070]
  Location: Cell inner membrane; Multi-pass membrane protein
  Evidence for the pathway: by sequence model
